Type: protein
Organism: Homo sapiens

Targets:
- [this protein] up-regulates the activity of GNAI1 by binding. PMID 31160049
- [this protein] up-regulates the activity of GNAI3 by binding. PMID 31160049

Regulator: NPBWR1
Identifier: P48145
Protein name: Neuropeptides B/W receptor type 1